Other reactions (part 29 of 36)

ModelSEED model template for mycobacteria. Each reaction is followed by the functional roles that bring it into a model.

L-Phenylalanine + PD00413 <=> MONOMER0-163 (rxn28136; gapfilling)
Butyryl-CoA + Acceptor <=> Crotonyl-CoA + Donor-H2 (rxn28137; gapfilling)
PPi + AMP + capryloyl-CoA => ATP + CoA + 4 H+ + octanoate (rxn28138; gapfilling)
ATP + RCSC-MONOMER <=> ADP + PHOSPHO-RCSC (rxn28140; gapfilling)
PHOSPHO-RSTB + RSTA-MONOMER <=> PHOSPHO-RSTA + RSTB-MONOMER (rxn28148; gapfilling)
ATP + RSTB-MONOMER <=> ADP + PHOSPHO-RSTB (rxn28149; gapfilling)
H+ + Fatty-Aldehydes + NADH-P-OR-NOP <=> NAD-P-OR-NOP + Primary-Alcohols (rxn28151; gapfilling)
ATP + Ubiquitins <=> PPi + AMP (rxn28162; gapfilling)
ATP + CoA + Fatty-Acids <=> PPi + AMP + Saturated-Fatty-Acyl-CoA (rxn28170; gapfilling)
Selenide <=> Selenocysteine (rxn28171; gapfilling)
Selenide <=> Selenomethionine (rxn28172; gapfilling)
3 H+ + neryl diphosphate => PPi + neryl cation (rxn28180; gapfilling)
neryl cation <=> H2 + alpha-terpinyl cation (rxn28181; gapfilling)
PPi + 2 H+ + neryl diphosphate => Isopentenyldiphosphate + DMAPP + H2 (rxn28184; gapfilling)
O2 + 9,9'-Di-cis-zeta-carotene + Donor-H2 <=> 2 H2O + 7,9,9'-tricis-Neurosporene + Acceptor (rxn28189; gapfilling)
L-Cysteine + Carboxyadenylated-MPT-synthases <=> AMP + L-Alanine + Thiocarboxylated-MPT-synthases (rxn28193; gapfilling)
Nitrite + 6 Reduced-ferredoxins => H2O + NH3 + 6 Oxidized-ferredoxins (rxn28196; gapfilling)
NADPH + H+ + 5alpha-cholesta-7,24-dien-3-one <=> NADP + 5alpha-Cholesta-7,24-dien-3beta-ol (rxn28205; gapfilling)
2 H+ + Nitrite + 2 e- <=> H2O + Nitrate (rxn28219; gapfilling)
CoA + CO2 + 3-oxo-docosapentaenoyl-CoA => H+ + Malonyl-CoA + eicosapentaenoyl CoA (rxn28223; gapfilling)
H+ + NADH-P-OR-NOP + 3-oxo-docosapentaenoyl-CoA <=> NAD-P-OR-NOP + 3-hydroxy-docosapentaenoyl-CoA (rxn28224; gapfilling)
3-hydroxy-docosapentaenoyl-CoA => H2O + docosapentaenoyl-2-enoyl-CoA (rxn28227; gapfilling)
docosapentaenoyl-CoA => 2 H+ + docosapentaenoyl-2-enoyl-CoA (rxn28228; gapfilling)
H2O + docosapentaenoyl-CoA => CoA + H+ + Docosapentaenoic acid (rxn28229; gapfilling)
Glycerol-3-phosphate + Palmitoyl-CoA => CoA + 1-Palmitoylglycerol 3-phosphate (rxn28237; gapfilling)
Glycerol-3-phosphate + indol => 2 H+ + Indoleglycerol phosphate (rxn28251; gapfilling)
H2O + Lecithin <=> Linolenate + 1-Acylglycero-Phosphocholines (rxn28257; gapfilling)
Phosphate + Long-linear-glucans <=> Glucose-1-phosphate (rxn28262; gapfilling)
L-Methionine + 2-Oxo-Acids <=> 4-methylthio 2-oxobutyrate + Amino-Acids-20 (rxn28265; gapfilling)
L-Malate => Oxaloacetate + 2 H+ (rxn28275; gapfilling)
Glutaryl-CoA => CO2 + H+ + Crotonyl-CoA (rxn28276; gapfilling)
6-alpha-D--1-4-alpha-D-Glucano--Glucan <=> CPD-1790 (rxn28284; gapfilling)
7,2'-dihydroxy-4'-methoxy-isoflavanol carbocation intermediate 2 => 2 H+ + 7,2'-dihydroxy-4'-methoxy-isoflavanol carbocation intermediate 1 (rxn28289; gapfilling)
7,2'-dihydroxy-4'-methoxy-isoflavanol carbocation intermediate 2 => H2O + 3 H+ + (-)-Medicarpin (rxn28290; gapfilling)
7,2'-dihydroxy-4'-methoxy-isoflavanol-quinonemethide-intermediate-1 <=> 7,2'-dihydroxy-4'-methoxy-isoflavanol-quinonemethide-intermediate-2 (rxn28292; gapfilling)
7,2'-dihydroxy-4'-methoxy-isoflavanol-quinonemethide-intermediate-2 => H2O + H+ + (-)-Medicarpin (rxn28293; gapfilling)
DMAPP + Some-tRNA <=> PPi + Prenyl-tRNAs (rxn28296; gapfilling)
APS + G7071-MONOMER <=> MONOMER-2720 (rxn28304; gapfilling)
GDP-mannose + CPD-5163 => GDP + H+ + CPD-5164 (rxn28312; gapfilling)
Dethiobiotin + Sulfurated-Sulfur-Acceptors <=> H+ + 9-mercaptodesthiobiotin + Unsulfurated-Sulfur-Acceptors (rxn28314; gapfilling)
9-mercaptodesthiobiotin => 2 H+ + BIOT (rxn28316; gapfilling)
2 H2O + 1-Pyrroline-5-carboxylate + NAD-P-OR-NOP <=> L-Glutamate + H+ + NADH-P-OR-NOP (rxn28336; gapfilling)
Malonyl-CoA + Fatty-Acyl-CoA <=> CoA + CO2 + 3-KETOACYL-COA (rxn28354; gapfilling)
NADPH + TRANS-D2-ENOYL-COA <=> NADP + Fatty-Acyl-CoA (rxn28358; gapfilling)
CO2 + 2-Oxoglutarate + NAD(P)H <=> NAD(P) + D-isocitrate (rxn28359; gapfilling)
O2 + zeta-Carotene + Donor-H2 <=> 2 H2O + Neurosporene + Acceptor (rxn28383; gapfilling)
Nicotine => Niacin + 1-Methylpyrrolinium (rxn28399; gapfilling)
Farnesyldiphosphate => PPi + CPD-8743 (rxn28402; gapfilling)
NADH + Acrylyl-CoA + ETF-REDUCED <=> NAD + Propionyl-CoA + ETF-OXIDIZED (rxn28403; gapfilling)
L-Alanine + 2 H+ + 5-ketooctanal <=> Pyruvate + H2 + 5-aminooctanal (rxn28410; gapfilling)
5 Isopentenyldiphosphate + Farnesyldiphosphate => 5 PPi + Farnesylfarnesylgeraniol (rxn28413; gapfilling)
Phosphoenolpyruvate => D-Erythrose4-phosphate (rxn28416; gapfilling)
3-Dehydroshikimate => D-Erythrose4-phosphate (rxn28417; gapfilling)
1,6,8-trihydroxy-7-methoxy-2-methylanthraquinone => 1,6,7,8-tetrahydroxy-2-methylanthraquinone (rxn28426; gapfilling)
1,6,8-trihydroxy-7-methoxy-2-methylanthraquinone <=> 1,3,8-trihydroxy-2-methoxyanthraquinone (rxn28427; gapfilling)
1,3,8-trihydroxy-2-methoxyanthraquinone => 1,3,5,8-tetrahydroxy-2-methoxyanthraquinone (rxn28428; gapfilling)
1,5,7-trihydroxy-6,8-dimethoxyanthraquinone => 1,3,5,8-tetrahydroxy-2-methoxyanthraquinone (rxn28429; gapfilling)
1,7-dihydroxy-5,6,8-trimethoxyanthraquinone => 1,5,7-trihydroxy-6,8-dimethoxyanthraquinone (rxn28430; gapfilling)
1,7-dihydroxy-6-methoxy-2-methylanthraquinone => 1,7,8-trihydroxy-6-methoxy-2-methylanthraquinone (rxn28433; gapfilling)
1,4,5-trihydroxy-6,7,8-trimethoxy-2-methylanthraquinone => 2 H+ + 1,4-dihydroxy-7,8-dimethoxy-2-methyl-5,6-methylenedioxyanthraquinone (rxn28438; gapfilling)
1,7-dihydroxy-6-methoxy-2-methylanthraquinone => 1-hydroxy-6,7-dimethoxy-2-methylanthraquinone (rxn28439; gapfilling)
1,7-dihydroxy-6-methoxy-2-methylanthraquinone => 1,5,7-trihydroxy-6-methoxy-2-methylanthraquinone (rxn28440; gapfilling)
2,8-dihydroxy-1,3-dimethoxyanthraquinone => 1,5,7-trihydroxy-6,8-dimethoxyanthraquinone (rxn28442; gapfilling)
2,8-dihydroxy-1,3-dimethoxyanthraquinone => 2,5,8-trihydroxy-1,3-dimethoxyanthraquinone (rxn28443; gapfilling)
1,4,7-trihydroxy-6,8-dimethoxy-2methylanthraquinone <=> 2,5,8-trihydroxy-1,3-dimethoxyanthraquinone (rxn28444; gapfilling)
(-)-curcuhydroquinone => 2 H+ + (-)-curcuquinone (rxn28449; gapfilling)
2,2,6,9-tetramethyl-3,6-dihydro-2H-1-benzoxocine-3,8-diol <=> (3R,5S)-5-ethenyl-2,2,8-trimethyl-2,3,4,5-tetrahydro-1-benzoxepine-3,7-diol (rxn28455; gapfilling)
(3R,5S)-5-ethenyl-2,2,8-trimethyl-2,3,4,5-tetrahydro-1-benzoxepine-3,7-diol <=> (2S,4R,5R)-4-ethenyl-2-(2-hydroxypropan-2-yl)-8-methyl-1-oxaspiro[4.5]dec-7-ene-6,9-dione (rxn28456; gapfilling)
3 O2 + 6 H+ + ProtoporphyrinogenIX <=> 6 H2O + Protoporphyrin (rxn28460; gapfilling)
Ferulate <=> 2'-Hydroxyferulic acid (rxn28470; gapfilling)
5,8-dihydroxypsoralen => 5-Hydroxyxanthotoxin + Demethylated-methyl-acceptors (rxn28479; gapfilling)
UDP-N-acetylglucosamine + NAcMur-Peptide-Undecaprenols <=> UDP + H+ + NAcMur-Peptide-NAcGlc-Undecaprenols (rxn28488; gapfilling)
2-Hydroxy-2-methylbutyronitriles <=> HCN + MEK (rxn28490; gapfilling)
IBA-CoA => 2 H+ + 2-trans-indole-3-butyryl-CoA (rxn28497; gapfilling)
H2O + 2-trans-indole-3-butyryl-CoA <=> 3-hydroxy-indole-3-butyryl-CoA (rxn28498; gapfilling)
3-hydroxy-indole-3-butyryl-CoA => 2 H+ + 3-keto-indole-3-butyryl-CoA (rxn28499; gapfilling)
Acetyl-CoA + IAA-CoA => CoA + 8 H+ + 3-keto-indole-3-butyryl-CoA (rxn28501; gapfilling)
H2O + IAA-CoA => CoA + 13 H+ + Indoleacetate (rxn28502; gapfilling)
Glycerol-3-phosphate + Quinones <=> Glycerone-phosphate + Reduced-Quinones (rxn28503; gapfilling)
2 H+ + 2 e- + Quinones <=> Reduced-Quinones (rxn28535; gapfilling)
ATP + (R)-Lipoic acid + E2P-MONOMER <=> PPi + AMP + ACEF-LIPOATE (rxn28556; gapfilling)
ATP + (R)-Lipoic acid + E2O-MONOMER <=> PPi + AMP + SUCB-LIPOATE (rxn28557; gapfilling)
2-Oxoglutarate + SUCB-LIPOATE <=> CO2 + SUCB-S-SUCCINYLDIHYDROLIPOATE (rxn28558; gapfilling)
L-Leucine + PD00353 <=> MONOMER0-155 (rxn28620; gapfilling)
alpha-D-Xylose + EG20253-MONOMER <=> MONOMER0-165 (rxn28621; gapfilling)
cAMP + PC00004 <=> CPLX0-226 (rxn28622; gapfilling)
5-Dehydrogluconate + G7891-MONOMER <=> MONOMER0-1301 (rxn28623; gapfilling)
L-Arginine + PC00005 <=> CPLX0-228 (rxn28624; gapfilling)
NADH + 2 NO + CPLX0-2 <=> H2O + NAD + Nitrous oxide + CPLX0-1 (rxn28625; gapfilling)
Sorbitol + PD00283 <=> MONOMER-56 (rxn28626; gapfilling)
Precursor Z + MONOMER0-4125 <=> Molybdopterin + EG11597-MONOMER (rxn28627; gapfilling)
HYXN + PC00033 <=> CPLX-123 (rxn28630; gapfilling)
alpha-L-Rhamnose + PD00222 <=> MONOMER-47 (rxn28632; gapfilling)
alpha-L-Rhamnose + PC00086 <=> CPLX-124 (rxn28633; gapfilling)
L-Tryptophan + PC00007 <=> CPLX-125 (rxn28634; gapfilling)
Choline + PD00251 <=> MONOMER0-49 (rxn28635; gapfilling)
Phosphoenolpyruvate + PD04099 <=> MONOMER-57 (rxn28636; gapfilling)
SALC + PD00364 <=> MONOMER-58 (rxn28637; gapfilling)
Pyruvate + EG11088-MONOMER <=> MONOMER-59 (rxn28638; gapfilling)
Melibiose + PD00208 <=> MONOMER0-161 (rxn28640; gapfilling)
L-Tyrosine + PD00413 <=> MONOMER0-162 (rxn28642; gapfilling)
Cyanate + PD00291 <=> MONOMER0-164 (rxn28643; gapfilling)
H2O + PHOSPHO-ARCB717 <=> Phosphate + ARCB-MONOMER (rxn28650; gapfilling)
EG11140-MONOMER + PHOSPHO-BARA-HIS <=> BARA-MONOMER + MONOMER0-1 (rxn28652; gapfilling)
FRUCTURONATE + EG20249-MONOMER <=> MONOMER0-2101 (rxn28655; gapfilling)
Glyoxalate + G6276-MONOMER <=> MONOMER0-2201 (rxn28658; gapfilling)
N-Acetyl-beta-D-glucosamine + PD00266 <=> MONOMER0-2261 (rxn28660; gapfilling)
Neu5Ac + G7678-MONOMER <=> MONOMER0-2341 (rxn28661; gapfilling)
(2S,3S)-2-hydroxybutane-1,2,3-tricarboxylate + G6195-MONOMER <=> MONOMER0-2421 (rxn28662; gapfilling)
D-Mannitol + PD00369 <=> MONOMER0-2461 (rxn28663; gapfilling)
G7575-MONOMER + MONOMER0-4171 <=> EG12658-MONOMER + MONOMER0-2741 (rxn28668; gapfilling)
L-Alanine + ALAS-MONOMER <=> CPLX0-7541 (rxn28674; gapfilling)
Acetyl-CoA + EG10873-MONOMER <=> CoA + MONOMER0-2811 (rxn28675; gapfilling)
Pyruvate + PD04099 <=> CPLX0-7605 (rxn28679; gapfilling)
Glyoxalate + CPLX0-7605 <=> CPLX0-7606 (rxn28680; gapfilling)
Fe+2 + PD00260 <=> CPLX0-7620 (rxn28690; gapfilling)
Uracil + PD01352 <=> CPLX0-7651 (rxn28704; gapfilling)
L-Lysine + CPLX0-7669 <=> CPLX0-7670 (rxn28705; gapfilling)
L-Arginine + CPLX0-7669 <=> CPLX0-7671 (rxn28706; gapfilling)
Xanthosine + EG11146-MONOMER <=> CPLX0-7681 (rxn28709; gapfilling)
L-Lactate + EG11962-MONOMER <=> CPLX0-7689 (rxn28711; gapfilling)
UDP-galactose + UDPglucuronate + GUANOSINE_DIPHOSPHATE_FUCOSE + UDP-GLUCOSE <=> colanic acid (rxn28712; gapfilling)
G6263-MONOMER + Cu(I) <=> CPLX0-7702 (rxn28714; gapfilling)
D-Serine + CPLX0-7713 <=> CPLX0-7714 (rxn28715; gapfilling)
(S)-2-Acetolactate + PD00200 <=> CPLX0-7715 (rxn28716; gapfilling)
N-Ethylmaleimide + G6889-MONOMER <=> CPLX0-7716 (rxn28719; gapfilling)
Phenylacetyl-CoA + G6720-MONOMER <=> CPLX0-7729 (rxn28720; gapfilling)
L-Asparagine + CPLX0-7733 <=> CPLX0-7735 (rxn28721; gapfilling)
Arsenite + EG12235-MONOMER <=> CPLX0-7736 (rxn28722; gapfilling)
N-Acetyl-beta-muramate 6-phosphate + G7262-MONOMER <=> CPLX0-7746 (rxn28726; gapfilling)
4-hydroxy-2,3-pentanedione-5-phosphate + G6799-MONOMER <=> CPLX0-7750 (rxn28728; gapfilling)
NO + EG11212-MONOMER <=> CPLX0-7751 (rxn28729; gapfilling)
Homocysteine + CPLX0-7759 <=> CPLX0-7752 (rxn28730; gapfilling)
ATP + G6345-MONOMER <=> ADP + PHOSPHO-DPIB (rxn28733; gapfilling)
G6346-MONOMER + PHOSPHO-DPIB <=> G6345-MONOMER + PHOSPHO-DPIA (rxn28734; gapfilling)
NO + CPLX0-7756 <=> CPLX0-8047 (rxn28737; gapfilling)
Tartrate + EG12694-MONOMER <=> CPLX0-8048 (rxn28738; gapfilling)
ATP + G7345-MONOMER <=> ADP + MONOMER0-4141 (rxn28739; gapfilling)
EG11285-MONOMER + MONOMER0-4141 <=> G7345-MONOMER + MONOMER0-4147 (rxn28740; gapfilling)
Cytidine + CPLX0-7740 <=> CPLX0-8051 (rxn28741; gapfilling)
beta-D-Glucose <=> D-Glucose (rxn28742; gapfilling)
N-Acetyl-beta-muramate 6-phosphate + CPLX0-7745 <=> CPLX0-8054 (rxn28743; gapfilling)
ATP + 2,3-Dihydroxybenzoate + ENTB-CPLX <=> PPi + AMP + CPLX0-7849 (rxn28744; gapfilling)
ATP + EG12658-MONOMER <=> ADP + MONOMER0-4171 (rxn28746; gapfilling)
DCUR-MONOMER + PHOSPHO-DCUS-MONOMER <=> CPLX0-7721 + DCUS-MONOMER (rxn28747; gapfilling)
ATP + G6318-MONOMER <=> ADP + MONOMER0-4178 (rxn28748; gapfilling)
G6319-MONOMER + MONOMER0-4178 <=> G6318-MONOMER + MONOMER0-4180 (rxn28749; gapfilling)
Trehalose 6-phosphate + CPLX0-7854 <=> CPLX0-8056 (rxn28751; gapfilling)
Glycerol + PD03576 <=> CPLX0-8057 (rxn28752; gapfilling)
Thymine + PD01352 <=> CPLX0-8058 (rxn28753; gapfilling)
ATP + EVGS-MONOMER <=> ADP + MONOMER0-4184 (rxn28758; gapfilling)
MONOMER0-4184 <=> MONOMER0-4185 (rxn28759; gapfilling)
MONOMER0-4185 <=> PHOSPHO-EVGS (rxn28760; gapfilling)
PHOSPHO-UHPB + UHPA-MONOMER <=> CPLX0-7754 + UHPB-MONOMER (rxn28761; gapfilling)
KDPE-MONOMER + PHOSPHO-KDPD <=> CPLX0-7795 + KDPD-MONOMER (rxn28762; gapfilling)
ATP + ATOS-MONOMER <=> ADP + PHOSPHO-ATOS (rxn28763; gapfilling)
OMPR-MONOMER + PHOSPHO-ENVZ <=> ENVZ-MONOMER + PHOSPHO-OMPR (rxn28764; gapfilling)
EG12385-MONOMER + MONOMER0-4194 <=> MONOMER0-4189 + RCSC-MONOMER (rxn28766; gapfilling)
PHOSPHO-RCSC <=> MONOMER0-4194 (rxn28767; gapfilling)
MONOMER0-4189 + RCSB-MONOMER <=> CPLX0-7884 + EG12385-MONOMER (rxn28768; gapfilling)
ATP + TORS-CPLX <=> ADP + PHOSPHO-TORS (rxn28771; gapfilling)
PHOSPHO-TORS850 + TORR-CPLX <=> PHOSPHO-TORR + TORS-CPLX (rxn28772; gapfilling)
ATP + (R)-beta-lysine + EG12099-MONOMER <=> PPi + AMP + MONOMER0-4200 (rxn28773; gapfilling)
ATP + GLNL-CPLX <=> ADP + PROTEIN-NRIIP (rxn28774; gapfilling)
GLNG-CPLX + PROTEIN-NRIIP <=> GLNL-CPLX + PROTEIN-NRIP (rxn28775; gapfilling)
ATP + PROTEIN-CHEA <=> ADP + MONOMER0-4206 (rxn28776; gapfilling)
CHEY-MONOMER + MONOMER0-4206 <=> PHOSPHO-CHEY + PROTEIN-CHEA (rxn28777; gapfilling)
CHEB-MONOMER + MONOMER0-4206 <=> PHOSPHO-CHEB + PROTEIN-CHEA (rxn28778; gapfilling)
PHOSPHO-BARA-ASP <=> PHOSPHO-BARA-HIS (rxn28779; gapfilling)
MONOMER0-4210 <=> PHOSPHO-BARA-ASP (rxn28780; gapfilling)
Diacylglycerol-Prolipoproteins + Phospholipids <=> Lysophospholipids + EG10544-MONOMER (rxn28782; gapfilling)
Guanosine 3',5'-bis(diphosphate) + EG10230-MONOMER <=> CPLX0-8070 (rxn28783; gapfilling)
Phosphoenolpyruvate + PTSI-MONOMER <=> Pyruvate + PTSI-PHOSPHORYLATED (rxn28784; gapfilling)
PTSH-MONOMER + PTSI-PHOSPHORYLATED <=> PTSH-PHOSPHORYLATED + PTSI-MONOMER (rxn28785; gapfilling)
H2O + L-Methionine-sulfoxides => H2O2 + L-Methionine (rxn28786; gapfilling)
NAD + beta D-Galactose <=> NADH + H+ + 3-Keto-beta-D-galactose (rxn28788; gapfilling)
G6569-MONOMER + Cu(I) <=> CPLX0-8074 (rxn28789; gapfilling)
7 H+ + Nitrite + 6 e- <=> 2 H2O + NH3 (rxn28790; gapfilling)
UTP + PROTEIN-PII2 <=> PPi + URIDYLYL-PII2 (rxn28794; gapfilling)
URIDYLYL-PII2 <=> UMP + PROTEIN-PII2 (rxn28795; gapfilling)
H2O + HYXN => 2 H+ + XAN (rxn28797; gapfilling)
Glycolate + G7546-MONOMER <=> MONOMER0-562 (rxn28798; gapfilling)
2 Geranylgeranyl diphosphate => 2 PPi + Phytoene (rxn28800; gapfilling)
zeta-Carotene => 4 H+ + Lycopene (rxn28801; gapfilling)
Phytoene => 4 H+ + 99-DI-CIS-ZETA-CAROTENE (rxn28806; gapfilling)
Lycopene => 7997-TETRA-CIS-LYCOPENE (rxn28810; gapfilling)
CPD2GG-5266 <=> bayogenin (rxn28816; gapfilling)
7-methoxy, 4',5,6,7-tetrahydroxyisoflavone => 3 H+ + Irilone (rxn28818; gapfilling)
6-methoxy, 4',5,6,7-tetrahydroxyisoflavone => 3 H+ + Irilone (rxn28819; gapfilling)
S-Adenosyl-L-methionine + 4',2,6,7-tetrahydroxyisoflavone => S-Adenosyl-homocysteine + H+ + 4'-methoxy, 2,6,7-trihydroxyisoflavone (rxn28821; gapfilling)
4'-methoxy, 2,6,7-trihydroxyisoflavone <=> 4'-methoxy, 6,7-dihydroxyisoflavone (rxn28822; gapfilling)
S-Adenosyl-L-methionine + 4'-methoxy, 6,7-dihydroxyisoflavone => S-Adenosyl-homocysteine + H+ + alfalone (rxn28823; gapfilling)
CPD2GG-5266 <=> CPD2GG-5240 (rxn28826; gapfilling)
CPD2GG-5266 => (3-beta,4-alpha)-3,23-Dihydroxyolean-12-en-28-oic acid (rxn28827; gapfilling)
CPD2GG-5240 <=> 3-glc-glc-rha, 28-glc medicagenic acid (rxn28828; gapfilling)
Squalene 2,3-oxide => CPD2GG-5266 (rxn28829; gapfilling)
3-glc-ara, 28-glc hederagenin => (3-beta,4-alpha)-3,23-Dihydroxyolean-12-en-28-oic acid (rxn28833; gapfilling)
CPD2GG-5240 <=> 3-glc, 28-ara-rha-xyl medicagenic acid (rxn28835; gapfilling)
CPD2GG-5240 <=> 3-glc, 28-glc medicagenic acid (rxn28836; gapfilling)
CoA + PPi + AMP + 3-glc, 28-glc-malonyl medicagenic acid => H2O + ATP + Malonyl-CoA + 3-glc, 28-glc medicagenic acid (rxn28837; gapfilling)
CPD2GG-5240 <=> 3-glc-glc-medicagenic acid (rxn28838; gapfilling)
4alpha-Methylzymosterol-4-carboxylate => CO2 + H+ + 3-Keto-4-methylzymosterol (rxn28841; gapfilling)
H2O + ATP + L-Glutamine + L-aspartyl-tRNAAsn <=> ADP + Phosphate + L-Glutamate + 2 H+ + Charged-ASN-tRNAs (rxn28842; gapfilling)
4 CoA + 3 CO2 + 2,4-dihydroxy-6-[(8Z)-pentadec-8-en-1-yl]benzoate => 3 H+ + 3 Malonyl-CoA + 16:1-delta9-CoA (rxn28844; gapfilling)
CPD4FS-4 => Feruloyl-CoA (rxn28848; gapfilling)
syn-CDP <=> endo-stemarene (rxn28850; gapfilling)
ent-cassa-12,15-diene-3alpha-ol-11-keto <=> ent-cassa-12,15-diene-2,3alpha-ol-11-keto (rxn28859; gapfilling)
ent-cassa-12,15-diene-3alpha-ol <=> ent-cassa-12,15-diene-3alpha-ol-11-keto (rxn28860; gapfilling)
syn-CDP => 3 H+ + Geranylgeranyl diphosphate (rxn28865; gapfilling)
syn-CDP <=> 9beta-hydroxy-pimara-7,15-diene (rxn28866; gapfilling)
9beta-hydroxy-pimara-7,15-diene <=> 3beta-Hydroxy-9beta-pimara-7,15-dien-19,6beta-olide (rxn28867; gapfilling)
3beta-Hydroxy-9beta-pimara-7,15-dien-19,6beta-olide => 2 H+ + momilactone A (rxn28868; gapfilling)
momilactone A <=> momilactone B (rxn28869; gapfilling)
S-Adenosyl-L-methionine + 1,2-Diacyl-sn-glycerol <=> S-Adenosyl-homocysteine + CPD4LZ-25 (rxn28875; gapfilling)
H2O + Histamine + O2- => NH3 + H2O2 + H+ + Imidazole acetaldehyde (rxn28876; gapfilling)
O2 + Lathosterol + NAD(P)H <=> H2O + Provitamin D3 + NAD(P) (rxn28881; gapfilling)
GSH + Cyanidin 3-O-glucoside <=> GST-cyanidin-3-glucoside (rxn28898; gapfilling)
HBP => 4 H+ + beta-D-Fructose 1,6-bisphosphate (rxn28903; gapfilling)
2 H2O + HBP => 2 Phosphate + 4 H+ + hamamelose (rxn28904; gapfilling)
hamamelose => 2-Carboxy-D-arabinitol (rxn28905; gapfilling)
H+ + 4-Hydroxybenzoate + Solanesyl diphosphate => PPi + 3-nonaprenyl-4-hydroxybenzoate (rxn28907; gapfilling)
Squalene 2,3-oxide => CPDQT-50 (rxn28912; gapfilling)
H+ + dotriacontanal <=> CO + Hentriacontane (rxn28931; gapfilling)
H+ + hexacosanal <=> CO + n-pentacosane (rxn28932; gapfilling)
H+ + octacosanal <=> CO + heptacosane (rxn28933; gapfilling)
H+ + tetracosanal <=> CO + Tricosane (rxn28934; gapfilling)
H+ + tetratriacontanal <=> CO + Tritriacontane (rxn28935; gapfilling)
H+ + triacontanal <=> CO + Nonacosane (rxn28936; gapfilling)
Nonacosane => 14-nonacosanol (rxn28937; gapfilling)
Nonacosane => 15-nonacosanol (rxn28938; gapfilling)
heptacosane => 13-heptacosanol (rxn28939; gapfilling)
heptacosane => 14-heptacosanol (rxn28940; gapfilling)
Hentriacontane => 15-hentriacontanol (rxn28941; gapfilling)
Hentriacontane => 16-hentriacontanol (rxn28942; gapfilling)
5-Oxoproline => gamma-Glutamylcysteine (rxn28949; gapfilling)
gamma-Glutamylcysteine => GSH (rxn28950; gapfilling)
NADPH + 3 H+ + Fatty-Acyl-CoA <=> NADP + CoA + Primary-Alcohols (rxn28952; gapfilling)
O2 + H+ + Linolenate <=> (9Z,12Z,15Z)-2-hydroperoxyoctadeca-9,12,15-trienoic acid (rxn28960; gapfilling)
CoA + 1-(9Z-hexadecenoyl)-glycero-3-phosphate => 2 H+ + Glycerol-3-phosphate + 16:1-delta9-CoA (rxn28967; gapfilling)
Glycerol-3-phosphate + cis-octadec-9-enoyl-coa => CoA + 1-Acyl-sn-glycerol 3-phosphate (rxn28970; gapfilling)
H+ + 1-Acyl-sn-glycerol 3-phosphate + Palmitoyl-ACP <=> ACP + 1-(9Z-octadecenoyl)-2-hexadecanoyl-sn-glycero-3-phosphate (rxn28973; gapfilling)
2 H+ + Glycerol-3-phosphate + Oleoyl-ACPs <=> 1-Acyl-sn-glycerol 3-phosphate + ACP (rxn28974; gapfilling)
Glycerol-3-phosphate + CDP-1,2-dioctadecenoylglycerol => CMP + H+ + 1-18:1(9Z)-2-18:1(9Z)-phosphatidylglycerophosphate (rxn28975; gapfilling)
S-Adenosyl-L-methionine + Reduced-flavodoxins + KETOBUTFORMLY-INACT-MONOMER <=> 5'-Deoxyadenosine + Oxidized-flavodoxins + KETOBUTFORMLY-MONOMER (rxn29005; gapfilling)
L-Cysteine + THIS-COAMP-MONOMER <=> AMP + L-Alanine + THIS-COSH-MONOMER (rxn29008; gapfilling)
PHOSPHO-TORASP <=> PHOSPHO-TORS850 (rxn29014; gapfilling)
PHOSPHO-TORS <=> PHOSPHO-TORASP (rxn29015; gapfilling)
(CH3)3NO + TORT-MONOMER <=> BOUND-TORT (rxn29016; gapfilling)
NADP + ACYL-COA + Saturated-Fatty-Acyl-CoA <=> NADPH + TRANS-D2-ENOYL-COA (rxn29920; gapfilling)
S-Adenosyl-L-methionine + Some-tRNA <=> S-Adenosyl-homocysteine + tRNA containing N2-methylguanine (rxn29926; gapfilling)
S-Adenosyl-L-methionine + tRNA-Holder <=> S-Adenosyl-homocysteine + tRNA containing N1-methyladenine (rxn29927; gapfilling)
CTP <=> PPi + tRNAs-with-CCA (rxn29929; gapfilling)
S-Adenosyl-L-methionine + tRNA-Holder <=> S-Adenosyl-homocysteine + tRNA containing 5-methylcytosine (rxn29930; gapfilling)
S-Adenosyl-L-methionine + tRNA-Holder <=> S-Adenosyl-homocysteine + tRNA containing N1-methylguanine (rxn29931; gapfilling)
S-Adenosyl-L-methionine + tRNA-Holder <=> S-Adenosyl-homocysteine + tRNA containing N2-methylguanine (rxn29932; gapfilling)
Some-tRNA + IPP <=> PPi + tRNA-Containing-6Isopentenyladenosine (rxn29933; gapfilling)
ATP + UHPB-MONOMER <=> ADP + PHOSPHO-UHPB (rxn29939; gapfilling)
beta-D-Glucose 6-phosphate + UHPC-MONOMER <=> GLU-UHPC (rxn29940; gapfilling)
H2O + L-Asparagine => NH3 + L-Aspartate (rxn29950; gapfilling)
H2O + L-Glutamine => NH3 + L-Glutamate (rxn29962; gapfilling)
H2O + O2 + Phenethylamine => NH3 + H2O2 + alpha-Tolualdehyde (rxn29966; gapfilling)
H2O + O2 + Aminoacetone => NH3 + H2O2 + 2-Oxopropanal (rxn29982; gapfilling)
H2O + N-Acetylornithine <=> Acetate + Ornithine (rxn29983; gapfilling)
CoA + apoprotein [acyl carrier protein] <=> Adenosine 3-5-bisphosphate + ACP (rxn29984; gapfilling)
H2O + H+ + Adenosine => NH3 + Inosine (rxn29985; gapfilling)
H2O + H+ + Adenine => NH3 + HYXN (rxn29986; gapfilling)
N(omega)-(L-Arginino)succinate => L-Arginine + Fumarate (rxn29990; gapfilling)
PPi + AMP + H+ + N(omega)-(L-Arginino)succinate => ATP + L-Aspartate + Citrulline (rxn29991; gapfilling)
ATP + NH3 + L-Aspartate => PPi + AMP + H+ + L-Asparagine (rxn29993; gapfilling)
L-Aspartate <=> NH3 + Fumarate (rxn29994; gapfilling)
ATP + CO2 + NH3 <=> ADP + 2 H+ + Carbamoylphosphate (rxn29996; gapfilling)
H2O + H+ + Cytosine => NH3 + Uracil (rxn29997; gapfilling)
H2O + D-Cysteine => NH3 + Pyruvate + H+ + H2S (rxn29999; gapfilling)
H2O + L-Cysteine => NH3 + Pyruvate + H+ + H2S (rxn30000; gapfilling)
H2O + L-Cystathionine => NH3 + Pyruvate + Homocysteine (rxn30001; gapfilling)
H2O + H+ + Cytidine => NH3 + Uridine (rxn30003; gapfilling)
H2O + H+ + dCTP => NH3 + dUTP (rxn30006; gapfilling)
H2O + H+ + Deoxycytidine => NH3 + Deoxyuridine (rxn30007; gapfilling)
NAD + 2,3-Dihydro-2,3-dihydroxybenzoate => NADH + H+ + 2,3-Dihydroxybenzoate (rxn30008; gapfilling)
Dihydroneopterin <=> Glycolaldehyde + 6-hydroxymethyl dihydropterin (rxn30011; gapfilling)
H2O + H+ + 2,5-Diamino-6-(5'-phosphoribosylamino)-4-pyrimidineone => NH3 + 5-Amino-6--5-phosphoribosylaminouracil (rxn30012; gapfilling)
H2O + Dihydroneopterin monophosphate => Phosphate + H+ + Dihydroneopterin (rxn30013; gapfilling)
PPi + Dihydroneopterin monophosphate => H2O + 7,8-Dihydroneopterin 3'-triphosphate (rxn30014; gapfilling)
ACP + KDO(2)-lipid IV(A) with laurate => 2 H+ + kdo2-lipid iva + Dodecanoyl-ACP (rxn30015; gapfilling)
Myristoyl-ACPs + KDO(2)-lipid IV(A) with laurate <=> 2 H+ + kdo2-lipid a + ACP (rxn30016; gapfilling)
Aminoethanol => NH3 + Acetaldehyde (rxn30017; gapfilling)
H2O + D-Glucosamine phosphate <=> NH3 + D-fructose-6-phosphate (rxn30021; gapfilling)
ATP + NH3 + L-Glutamate => ADP + Phosphate + L-Glutamine + H+ (rxn30022; gapfilling)
H2O + NADP + L-Glutamate <=> NADPH + NH3 + 2-Oxoglutarate + H+ (rxn30023; gapfilling)
NAD + Glycine + Tetrahydrofolate => NADH + CO2 + NH3 + 5-10-Methylenetetrahydrofolate (rxn30025; gapfilling)
NADPH + 2 H+ + GMP => NADP + NH3 + IMP (rxn30029; gapfilling)
H2O + H+ + Guanine => NH3 + XAN (rxn30031; gapfilling)
ATP + 6-hydroxymethyl dihydropterin <=> AMP + H+ + 2-Amino-4-hydroxy-6-hydroxymethyl-7-8-dihydropteridinediphosphate (rxn30033; gapfilling)
H2O + CO2 + C'-(3-Indolyl)-glycerol 3-phosphate => 2 H+ + 1-(2-carboxyphenylamino)-1-deoxyribulose 5-phosphate (rxn30035; gapfilling)
UDP-2,3-bis(3-hydroxytetradecanoyl)glucosamine + 2,3-Bis(3-hydroxytetradecanoyl)-beta-D-glucosaminyl 1-phosphate => UDP + 2 H+ + Lipid A disaccharide (rxn30036; gapfilling)
5-Methylthio-5-deoxy-D-ribose 1-phosphate => H+ + methylthioribulose-1-phosphate (rxn30037; gapfilling)
ADP + 5-Methylthio-5-deoxy-D-ribose 1-phosphate => ATP + 5-Methylthio-D-ribose (rxn30038; gapfilling)
H2O + Nicotinamide ribonucleotide => NH3 + Nicotinate ribonucleotide (rxn30040; gapfilling)
H2O + Nicotinamide => NH3 + Niacin (rxn30041; gapfilling)
Carbamoylphosphate + Ornithine <=> Phosphate + H+ + Citrulline (rxn30043; gapfilling)
H+ + Ornithine => CO2 + Putrescine (rxn30044; gapfilling)
H2O + O2 + Pyridoxamine phosphate => NH3 + Pyridoxal phosphate + H2O2 (rxn30055; gapfilling)
3-4-dihydroxy-2-butanone4-phosphate + 4-(1-D-Ribitylamino)-5-aminouracil => 2 H2O + Phosphate + 6-7-Dimethyl-8--1-D-ribityllumazine (rxn30056; gapfilling)
Riboflavin + 4-(1-D-Ribitylamino)-5-aminouracil => 2 6-7-Dimethyl-8--1-D-ribityllumazine (rxn30057; gapfilling)
ATP + D-Ribose => ADP + H+ + alpha-D-Ribose 5-phosphate (rxn30058; gapfilling)
D-Serine => NH3 + Pyruvate (rxn30060; gapfilling)
L-Serine => NH3 + Pyruvate (rxn30061; gapfilling)
(1S,6R)-2-succinyl-6-hydroxy-2,4-cyclohexadiene-1-carboxylate => H2O + Succinylbenzoate (rxn30062; gapfilling)
D-Tagatose 1,6-biphosphate => 2 H+ + Glycerone-phosphate + Glyceraldehyde3-phosphate (rxn30063; gapfilling)
L-Threonine => NH3 + 2-Oxobutyrate (rxn30064; gapfilling)
H2O + L-Tryptophan <=> NH3 + Pyruvate + indol (rxn30065; gapfilling)
L-Serine + C'-(3-Indolyl)-glycerol 3-phosphate => H2O + L-Tryptophan + H+ + Glyceraldehyde3-phosphate (rxn30066; gapfilling)
C'-(3-Indolyl)-glycerol 3-phosphate => H+ + Glyceraldehyde3-phosphate + indol (rxn30067; gapfilling)
H2O + 2 H+ + Ureidoglycolate => CO2 + 2 NH3 + Glyoxalate (rxn30069; gapfilling)
H2O + L-Arginine => NH3 + Citrulline (rxn30071; gapfilling)
ATP + NH3 + UTP <=> ADP + Phosphate + CTP + 2 H+ (rxn30073; gapfilling)
H2O + H+ + dCMP => NH3 + dUMP (rxn30074; gapfilling)
H2O + NAD + L-Glutamate <=> NADH + NH3 + 2-Oxoglutarate + H+ (rxn30075; gapfilling)
ATP + NH3 + XMP => PPi + AMP + 2 H+ + GMP (rxn30076; gapfilling)
2 Putrescine <=> NH3 + Homospermidine (rxn30077; gapfilling)
H2O + L-Methionine => NH3 + 2-Oxobutyrate + MTTL (rxn30078; gapfilling)
Adenine + 5-Methylthio-5-deoxy-D-ribose 1-phosphate => Phosphate + H+ + 5-Methylthioadenosine (rxn30079; gapfilling)
Ornithine <=> NH3 + L-Proline (rxn30080; gapfilling)
L-Glutamate + N-Acetylornithine <=> N-Acetyl-L-glutamate + Ornithine (rxn30081; gapfilling)
H2O + L-Arginine => Urea + Ornithine (rxn30090; gapfilling)
2-Oxoglutarate + Ornithine <=> L-Glutamate + L-Glutamate5-semialdehyde (rxn30091; gapfilling)
PPi + cdpdag_BS => CTP + 12dag3p_BS (rxn30092; gapfilling)
L-Serine + cdpdag_BS => CMP + H+ + ps_BS (rxn30097; gapfilling)
S-Adenosyl-L-methionine + psetha_BS <=> S-Adenosyl-homocysteine + H+ + Phosphatidyl-N-methylethanolamine (rxn30099; gapfilling)
CDPcholine + 12dgr_BS <=> CMP + Lecithin (rxn30101; gapfilling)
Phosphatidylglycerol + cdpdag_BS <=> CMP + Cardiolipin (rxn30102; gapfilling)
CoA + Triglyceride <=> Acyl-CoA + 12dgr_BS (rxn30105; gapfilling)
H2O + 12dag3p_BS => Phosphate + H+ + 12dgr_BS (rxn30106; gapfilling)
CMP + H+ + psetha_BS => CDPethanolamine + 12dgr_BS (rxn30109; gapfilling)
PPi + Geranylgeranyl diphosphate => Isopentenyldiphosphate + DMAPP (rxn30110; gapfilling)
Isopentenyldiphosphate + Geranylgeranyl diphosphate => PPi + Farnesyldiphosphate (rxn30111; gapfilling)
D-fructose-1,6-bisphosphate => Glycerone-phosphate + sn-glycero-3-Phospho-1-inositol (rxn30127; gapfilling)
Glycerol-3-phosphate + Acyl-CoA <=> CoA + Acyl-sn-glycerol 3-phosphate (rxn30134; gapfilling)
H2O + Lecithin <=> Phosphocholine + 12dgr_BS (rxn30147; gapfilling)
D-Glucosamine phosphate => N-Acetyl-D-glucosamine1-phosphate (rxn30178; gapfilling)
Glycerol-3-phosphate + cdpdag_BS => CMP + pglyp_BS (rxn30183; gapfilling)
L-Inositol + cdpdag_BS <=> CMP + Phosphatidylinositol (rxn30184; gapfilling)
Acyl-CoA + Acyl-sn-glycerol 3-phosphate <=> CoA + 12dag3p_BS (rxn30196; gapfilling)
H2O + Lecithin <=> Choline + 12dag3p_BS (rxn30197; gapfilling)
D-fructose-6-phosphate + D-Erythrose4-phosphate => Sedoheptulose7-phosphate + sn-glycero-3-Phospho-1-inositol (rxn30198; gapfilling)
NADH + 1,3-Bisphospho-D-glycerate => NAD + Phosphate + sn-glycero-3-Phospho-1-inositol (rxn30199; gapfilling)
D-Xylulose5-phosphate + alpha-D-Ribose 5-phosphate => Sedoheptulose7-phosphate + sn-glycero-3-Phospho-1-inositol (rxn30200; gapfilling)
Glycerone-phosphate => sn-glycero-3-Phospho-1-inositol (rxn30201; gapfilling)
L-Serine + C'-(3-Indolyl)-glycerol 3-phosphate => H2O + L-Tryptophan + sn-glycero-3-Phospho-1-inositol (rxn30202; gapfilling)
H2O + 3-carboxyhex-2-enedioate => 3 H+ + Homocitrate (rxn30206; gapfilling)
H2O + pglyp_BS <=> Phosphate + H+ + Phosphatidylglycerol (rxn30211; gapfilling)
Glycerol-3-phosphate + CDP-diacylglycerol <=> CMP + Phosphatidylglycerophosphate (Ecoli) (rxn30221; gapfilling)
(nothing) => 4-Hydroxy-benzylalcohol (rxn30282; gapfilling)
H2O + NAD + L-Alanine <=> NADH + NH3 + Pyruvate + H+ (rxn30302; gapfilling)
H2O + O2 + L-Aspartate => NH3 + H2O2 + Oxaloacetate (rxn30304; gapfilling)
H2O + Cystathionine => NH3 + L-Cysteine + 2-Oxobutyrate (rxn30306; gapfilling)
H2O + O2 + D-Alanine => NH3 + Pyruvate + H2O2 (rxn30307; gapfilling)
H2O + CTP + H+ => NH3 + UTP (rxn30308; gapfilling)
H2O + 2,5-Diamino-6-(5'-phosphoribosylamino)-4-pyrimidineone => NH3 + 5-Amino-6--5-phosphoribosylaminouracil (rxn30309; gapfilling)
Tetrahydrofolate + S-Aminomethyldihydrolipoylprotein <=> NH3 + 5-10-Methylenetetrahydrofolate + Dihydrolipolprotein (rxn30312; gapfilling)
PPi + Formate + H+ + 2,5-Diamino-6-(5'-phosphoribosylamino)-4-pyrimidineone => 3 H2O + GTP (rxn30315; gapfilling)
ADP + Phosphate + (S)-2-Methyl-3-oxopropanoyl-CoA => ATP + Propionyl-CoA + H2CO3 (rxn30319; gapfilling)
Isopentenyldiphosphate + all-trans-Decaprenyl diphosphate => PPi + Bactoprenyl diphosphate (rxn30322; gapfilling)
Isopentenyldiphosphate + (E,E,E,E,E,E,E,Z,Z) Decaprenyl diphosphate => PPi + H+ + Bactoprenyl diphosphate (rxn30323; gapfilling)
H2O + 2 H+ + Urea => CO2 + 2 NH3 (rxn30324; gapfilling)
H2O + 3 H+ + Allophanate => 2 CO2 + 2 NH3 (rxn30346; gapfilling)
H2O + 4-Guanidinobutanamide => NH3 + 4-Guanidinobutanoate (rxn30347; gapfilling)
H2O + O2 + N-Acetylputrescine => NH3 + H2O2 + N4-Acetylaminobutanal (rxn30351; gapfilling)
Sphinganine + tetracosanoyl-CoA  (n-C24:0CoA) => CoA + H+ + Ceramide-1 Sphinganine:n-C24:0) (rxn30358; gapfilling)
2 H2O + 3-Indoleacetonitrile <=> NH3 + Indoleacetate (rxn30415; gapfilling)
2 H2O + H+ + 4-Amino-4-cyanobutanoic acid <=> NH3 + L-Glutamate (rxn30416; gapfilling)
H2O + 0.005 Lecithin <=> H+ + 0.27 Palmitate + 0.5 Glycerophosphocholine + 0.05 ocdca + 0.02 Decanoate + 0.06 ddca + 0.1 Myristic acid + 0.17 hexadecenoate + 0.24 octadecenoate + 0.09 octadecynoate (rxn30421; gapfilling)
14 NADPH + 13 H+ + Acetoacetyl-ACP + 7 Malonyl-acyl-carrierprotein- <=> 8 H2O + 14 NADP + 7 CO2 + 7 ACP + Octadecynoyl-ACP (rxn30458; gapfilling)
12 NADPH + 19 H+ + Acetoacetyl-ACP + 7 Malonyl-acyl-carrierprotein- <=> 8 H2O + 12 NADP + 7 CO2 + 7 ACP + Octadecatetraenoyl-ACP (n-C18:4ACP) (rxn30459; gapfilling)
H2O + 0.02 CDP diacylglycerol (S. typhimurium) => CMP + 2 H+ + 0.02 Phosphatidate (S. typhimurium) (rxn30462; gapfilling)
H2O + ATP + 0.5 NADH + H+ + Cob(I)yrinate diamide => 0.5 NAD + Phosphate + PPi + Adenosyl cobyrinate diamide (rxn30469; gapfilling)
ADP + H+ + 0.02 Phosphatidate (S. typhimurium) => ATP + 0.02 1,2 diacylglycerol (S. typhimurium) (rxn30475; gapfilling)
PPi + 0.02 CDP diacylglycerol (S. typhimurium) => CTP + H+ + 0.02 Phosphatidate (S. typhimurium) (rxn30476; gapfilling)
5 H2O + ATP + 5 NAD + 6 CoA + 5 FAD + ddca <=> 5 NADH + PPi + AMP + 6 Acetyl-CoA + 5 H+ + 5 FADH2 (rxn30478; gapfilling)
5 H2O + ATP + 5 NAD + 6 CoA + 5 FAD + Tridecanoate <=> 5 NADH + PPi + AMP + 5 Acetyl-CoA + 5 H+ + Propionyl-CoA + 5 FADH2 (rxn30479; gapfilling)
L-Histidine <=> NH3 + Urocanate (rxn30486; gapfilling)
NADP + L-Inositol <=> NADPH + H+ + 2-Inosose (rxn30488; gapfilling)
H2O + 0.02 acyl-glycerolphosphoglycerol (S. typhimurium) => H+ + 0.69 Palmitate + 0.02 ocdca + Glycerophosphoglycerol + 0.13 Myristic acid + 0.04 hexadecenoate + 0.03 octadecenoate + 0.03 octadecynoate + 0.06 Octadecatetraenoic acid (n-C18:4) (rxn30489; gapfilling)
H2O + 0.02 acyl-glycerophosphoethanolamine (S. typhimurium) => H+ + 0.69 Palmitate + Glycerophosphoethanolamine + 0.02 ocdca + 0.13 Myristic acid + 0.04 hexadecenoate + 0.03 octadecenoate + 0.03 octadecynoate + 0.06 Octadecatetraenoic acid (n-C18:4) (rxn30490; gapfilling)
5 ADP + 5 UDP + 9 H+ + di-trans,poly-cis-Undecaprenyl phosphate + 0.04 1,2 diacylglycerol (S. typhimurium) + lipopolysaccharide core in salmonella => 2 ATP + 2 UDP-glucose + UDP-N-acetylglucosamine + 2 UDP-galactose + kdo2-lipid a + 3 ADP-L-glycero-D-manno-heptose + undecaprenyl phosphate-4-amino-4-deoxy-L-arabinose + 0.04 Phosphatidylethanolamine (S. typhimurium) (rxn30492; gapfilling)
GSH + NO <=> H+ + GSNO (rxn30499; gapfilling)
CoA + Undecaprenyl diphosphate galactose-rhamnose-mannose-abequose-acetyl => Acetyl-CoA + Undecaprenyl diphosphate galactose-rhamnose-mannose-abequose (rxn30505; gapfilling)
H2O + 0.02 Phosphatidate (S. typhimurium) => Phosphate + 0.02 1,2 diacylglycerol (S. typhimurium) (rxn30510; gapfilling)